Organism: Chelativorans sp. (strain BNC1)

Sub-pathway: 5-amino-1-(5-phospho-D-ribosyl)imidazole from N(2)-formyl-N(1)-(5-phospho-D-ribosyl)glycinamide
Step 1 of 2: Phosphoribosylformylglycinamidine synthase subunit PurL, gene purL (Meso_1277), UniProt Q11IV2, EC 6.3.5.3
  N(2)-formyl-N(1)-(5-phospho-beta-D-ribosyl)glycinamide + L-glutamine + ATP + H2O = 2-formamido-N(1)-(5-O-phospho-beta-D-ribosyl)acetamidine + L-glutamate + ADP + phosphate + H(+) [RHEA:17129]
  Location: Cytoplasm
  Function: Part of the phosphoribosylformylglycinamidine synthase complex involved in the purines biosynthetic pathway. Catalyzes the ATP-dependent conversion of formylglycinamide ribonucleotide (FGAR) and glutamine to yield formylglycinamidine ribonucleotide (FGAM) and glutamate. The FGAM synthase complex is composed of three subunits. PurQ produces an ammonia molecule by converting glutamine to glutamate. PurL transfers the ammonia molecule to FGAR to form FGAM in an ATP-dependent manner. PurS interacts with PurQ and PurL and is thought to assist in the transfer of the ammonia molecule from PurQ to PurL.
  Evidence for the pathway: by sequence model
Step 1 of 2: Phosphoribosylformylglycinamidine synthase subunit PurQ, gene purQ (Meso_1279), UniProt Q11IV0, EC 6.3.5.3, 3.5.1.2
  N(2)-formyl-N(1)-(5-phospho-beta-D-ribosyl)glycinamide + L-glutamine + ATP + H2O = 2-formamido-N(1)-(5-O-phospho-beta-D-ribosyl)acetamidine + L-glutamate + ADP + phosphate + H(+) [RHEA:17129]
  L-glutamine + H2O = L-glutamate + NH4(+) [RHEA:15889]
  Location: Cytoplasm
  Function: Part of the phosphoribosylformylglycinamidine synthase complex involved in the purines biosynthetic pathway. Catalyzes the ATP-dependent conversion of formylglycinamide ribonucleotide (FGAR) and glutamine to yield formylglycinamidine ribonucleotide (FGAM) and glutamate. The FGAM synthase complex is composed of three subunits. PurQ produces an ammonia molecule by converting glutamine to glutamate. PurL transfers the ammonia molecule to FGAR to form FGAM in an ATP-dependent manner. PurS interacts with PurQ and PurL and is thought to assist in the transfer of the ammonia molecule from PurQ to PurL.
  Evidence for the pathway: by sequence model
Step 2 of 2: Phosphoribosylformylglycinamidine cyclo-ligase, gene purM (Meso_1966), UniProt Q11GW6, EC 6.3.3.1
  2-formamido-N(1)-(5-O-phospho-beta-D-ribosyl)acetamidine + ATP = 5-amino-1-(5-phospho-beta-D-ribosyl)imidazole + ADP + phosphate + H(+) [RHEA:23032]
  Location: Cytoplasm
  Evidence for the pathway: by sequence model

Sub-pathway: 5-amino-1-(5-phospho-D-ribosyl)imidazole-4-carboxamide from 5-amino-1-(5-phospho-D-ribosyl)imidazole-4-carboxylate
Step 1 of 2: Phosphoribosylaminoimidazole-succinocarboxamide synthase, gene purC (Meso_1281), UniProt Q11IU8, EC 6.3.2.6
  5-amino-1-(5-phospho-D-ribosyl)imidazole-4-carboxylate + L-aspartate + ATP = (2S)-2-[5-amino-1-(5-phospho-beta-D-ribosyl)imidazole-4-carboxamido]succinate + ADP + phosphate + 2 H(+) [RHEA:22628]
  Evidence for the pathway: by sequence model

Sub-pathway: 5-formamido-1-(5-phospho-D-ribosyl)imidazole-4-carboxamide from 5-amino-1-(5-phospho-D-ribosyl)imidazole-4-carboxamide (10-formyl THF route)
Step 1 of 1: Bifunctional purine biosynthesis protein PurH, gene purH (Meso_3420), UniProt Q11CT4, EC 2.1.2.3, 3.5.4.10
  (6R)-10-formyltetrahydrofolate + 5-amino-1-(5-phospho-beta-D-ribosyl)imidazole-4-carboxamide = 5-formamido-1-(5-phospho-D-ribosyl)imidazole-4-carboxamide + (6S)-5,6,7,8-tetrahydrofolate [RHEA:22192]
  IMP + H2O = 5-formamido-1-(5-phospho-D-ribosyl)imidazole-4-carboxamide [RHEA:18445]
  Evidence for the pathway: by sequence model

Sub-pathway: IMP from 5-formamido-1-(5-phospho-D-ribosyl)imidazole-4-carboxamide
Step 1 of 1: Bifunctional purine biosynthesis protein PurH, gene purH (Meso_3420), UniProt Q11CT4, EC 2.1.2.3, 3.5.4.10
  (6R)-10-formyltetrahydrofolate + 5-amino-1-(5-phospho-beta-D-ribosyl)imidazole-4-carboxamide = 5-formamido-1-(5-phospho-D-ribosyl)imidazole-4-carboxamide + (6S)-5,6,7,8-tetrahydrofolate [RHEA:22192]
  IMP + H2O = 5-formamido-1-(5-phospho-D-ribosyl)imidazole-4-carboxamide [RHEA:18445]
  Evidence for the pathway: by sequence model

Pathway: IMP biosynthesis via de novo pathway (purine metabolism) in Chelativorans sp. (strain BNC1).
